Organism: Homo sapiens
Source: CollecTRI2
Regulator class: transcription cofactor
Content: signed links from curated resources and from text mining of abstracts (ExTRI2); counts in brackets are statements of an increase or a decrease

Activated targets (98):
- ABCC1 (ATP binding cassette subfamily C member 1 (ABCC1 blood group)): ExTRI2 (3 up, 0 down); PMID 23774063
- ABL1 (ABL proto-oncogene 1, non-receptor tyrosine kinase): ExTRI2; PMID 18089786, 27347699
- ACTA1 (actin alpha 1, skeletal muscle): ExTRI2; PMID 24302189
- ADAM17 (ADAM metallopeptidase domain 17): ExTRI2 (2 up, 0 down); PMID 24282280
- AKT1 (AKT serine/threonine kinase 1): ExTRI2 (6 up, 0 down); PMID 37685842, 23912457, 29434943, 37164685, 27151574, 34206951, 22457794, 21959954
- ALDH1A1 (aldehyde dehydrogenase 1 family member A1): ExTRI2; PMID 34491453
- ASCL1 (achaete-scute family bHLH transcription factor 1): ExTRI2; PMID 34657147
- ATF6 (activating transcription factor 6): ExTRI2; PMID 31348885
- BCKDHA (branched chain keto acid dehydrogenase E1 subunit alpha): ExTRI2; PMID 19635153
- BCL2 (BCL2 apoptosis regulator): ExTRI2 (3 up, 0 down); PMID 32945387, 32662743, 34206951, 20137854
- BCL2L1 (BCL2 like 1): ExTRI2 (4 up, 0 down); PMID 19706766, 29344203, 19578748, 34206951
- BMI1 (BMI1 proto-oncogene, polycomb ring finger): ExTRI2; PMID 31519689
- CA3 (carbonic anhydrase 3): ExTRI2; PMID 36646964
- CA9 (carbonic anhydrase 9): ExTRI2; PMID 36646964
- CAT (catalase): ExTRI2; PMID 12826677
- CCN2 (cellular communication network factor 2): ExTRI2, NTNU Curated (5 up, 0 down); PMID 20697347, 23108411
- CCND1 (cyclin D1): ExTRI2 (8 up, 2 down); PMID 24979278, 22318732, 17393422, 24737121, 14688481, 23633115, 17524503
- CCND2 (cyclin D2): ExTRI2; PMID 26907633
- CD274 (CD274 molecule): ExTRI2 (4 up, 1 down); PMID 28555079, 35224832, 33133253, 36396553
- CD80 (CD80 molecule): ExTRI2; PMID 26935338
- CD83 (CD83 molecule): ExTRI2; PMID 26935338
- CDA (cytidine deaminase): ExTRI2 (2 up, 0 down); PMID 32103170
- CDC25A (cell division cycle 25A): ExTRI2; PMID 16846534
- CDC42 (cell division cycle 42): ExTRI2; PMID 36048147
- CDH11 (cadherin 11): ExTRI2 (2 up, 0 down); PMID 19996288
- CDKN1A (cyclin dependent kinase inhibitor 1A): ExTRI2, NTNU Curated (3 up, 0 down); PMID 15710329, 25714018
- CFLAR (CASP8 and FADD like apoptosis regulator): ExTRI2; PMID 25085901
- CTNNB1 (catenin beta 1): ExTRI2 (8 up, 2 down); PMID 33060563, 19996288, 16288032, 24504219, 20215525, 28930697, 24979278, 27347699 and 3 more
- CTNND1 (catenin delta 1): ExTRI2; PMID 24979278
- DCTN6 (dynactin subunit 6): ExTRI2; PMID 23912457
- EGFR (epidermal growth factor receptor): ExTRI2 (14 up, 0 down); PMID 34118726, 16082192, 27092881, 28731466, 22457794, 32401676, 25053108, 28472347 and 3 more
- EGLN3 (egl-9 family hypoxia inducible factor 3): ExTRI2; PMID 17102128
- ENO1 (enolase 1): ExTRI2; PMID 32304027
- ESR1 (estrogen receptor 1): ExTRI2; PMID 21862684, 16427018
- FN1 (fibronectin 1): ExTRI2 (2 up, 0 down); PMID 34520253, 24971507
- FOXO3 (forkhead box O3): ExTRI2; PMID 15322085
- GCLC (glutamate-cysteine ligase catalytic subunit): ExTRI2; PMID 26907633
- GPX4 (glutathione peroxidase 4): ExTRI2; PMID 35910848
- HIF1A (hypoxia inducible factor 1 subunit alpha): ExTRI2 (6 up, 3 down); PMID 34663515, 32247267, 17102128, 23339102, 32304027, 22869720, 25925251
- HIPK2 (homeodomain interacting protein kinase 2): ExTRI2; PMID 18981727
- HK2 (hexokinase 2): ExTRI2; PMID 32304027
- IFITM1 (interferon induced transmembrane protein 1): ExTRI2 (4 up, 0 down); PMID 30655323
- IFNG (interferon gamma): ExTRI2; PMID 16374613
- IGF1R (insulin like growth factor 1 receptor): ExTRI2; PMID 21927028
- IKBKB (inhibitor of nuclear factor kappa B kinase subunit beta): ExTRI2; PMID 18037881
- IL2RB (interleukin 2 receptor subunit beta): ExTRI2; PMID 10831317
- IL6 (interleukin 6): ExTRI2 (4 up, 0 down); PMID 22021035, 31772161, 29285251
- IMP3 (IMP U3 small nucleolar ribonucleoprotein 3): ExTRI2; PMID 21756823
- ITGAV (integrin subunit alpha V): ExTRI2; PMID 16846534
- JAK2 (Janus kinase 2): ExTRI2; PMID 29344203
- KLF4 (KLF transcription factor 4): ExTRI2; PMID 34657147
- KLK4 (kallikrein related peptidase 4): ExTRI2; PMID 10604540
- LDHA (lactate dehydrogenase A): ExTRI2; PMID 32304027
- LGALS3 (galectin 3): ExTRI2 (3 up, 0 down); PMID 17889671, 33930385, 37685842
- MAP2K1 (mitogen-activated protein kinase kinase 1): ExTRI2; PMID 16846534
- MAPK1 (mitogen-activated protein kinase 1): ExTRI2; PMID 22457794
- MAPK8 (mitogen-activated protein kinase 8): ExTRI2 (5 up, 0 down); PMID 24055030, 35237602, 25714018
- MCL1 (MCL1 apoptosis regulator, BCL2 family member): ExTRI2 (5 up, 1 down); PMID 27217294, 29344203, 27555773
- MMP13 (matrix metallopeptidase 13): ExTRI2 (5 up, 0 down); PMID 21339746
- MMP9 (matrix metallopeptidase 9): ExTRI2 (4 up, 1 down); PMID 25526895, 31524251, 34770912, 18417712
- MTOR (mechanistic target of rapamycin kinase): ExTRI2 (4 up, 0 down); PMID 31524251, 21421804, 34770912
- MUC5AC (mucin 5AC, oligomeric mucus/gel-forming): ExTRI2; PMID 32401676
- MYC (MYC proto-oncogene, bHLH transcription factor): ExTRI2 (12 up, 2 down); PMID 28126925, 30050304, 26907633, 25714018, 24737121, 34657147, 35237602, 17524503
- NRP1 (neuropilin 1): ExTRI2; PMID 26804176
- OVGP1 (oviductal glycoprotein 1): ExTRI2; PMID 1352076
- PDCD1 (programmed cell death 1): ExTRI2; PMID 33133253
- PDGFA (platelet derived growth factor subunit A): ExTRI2 (2 up, 0 down); PMID 22266848, 16846534
- PGK1 (phosphoglycerate kinase 1): ExTRI2; PMID 32304027
- PLAU (plasminogen activator, urokinase): ExTRI2 (5 up, 0 down); PMID 25371209
- POU3F2 (POU class 3 homeobox 2): ExTRI2; PMID 34657147
- POU5F1 (POU class 5 homeobox 1): ExTRI2; PMID 34657147
- PROM1 (prominin 1): ExTRI2; PMID 27276704
- PSG2 (pregnancy specific beta-1-glycoprotein 2): ExTRI2; PMID 20037300
- PTEN (phosphatase and tensin homolog): ExTRI2; PMID 23179556
- PTGS2 (prostaglandin-endoperoxide synthase 2): ExTRI2 (4 up, 0 down); PMID 26035123, 31485769, 25085901
- PTK2B (protein tyrosine kinase 2 beta): ExTRI2; PMID 29104655
- RAB31 (RAB31, member RAS oncogene family): ExTRI2 (2 up, 0 down); PMID 28979817, 22792175
- RAC1 (Rac family small GTPase 1): ExTRI2; PMID 36048147
- RB1 (RB transcriptional corepressor 1): ExTRI2; PMID 33106534
- RHOA (ras homolog family member A): ExTRI2; PMID 36048147
- SLC29A1 (solute carrier family 29 member 1 (Augustine blood group)): ExTRI2; PMID 37229950
- SLC5A5 (solute carrier family 5 member 5): ExTRI2 (4 up, 0 down); PMID 15746050, 17912014, 18167272
- SLC7A11 (solute carrier family 7 member 11): ExTRI2; PMID 32677159
- SLTM (SAFB like transcription modulator): ExTRI2; PMID 18625714
- SNAI1 (snail family transcriptional repressor 1): ExTRI2; PMID 24384091
- SNAI2 (snail family transcriptional repressor 2): ExTRI2 (3 up, 0 down); PMID 31439759, 28869438
- SOX2 (SRY-box transcription factor 2): ExTRI2 (2 up, 0 down); PMID 34657147, 27276704
- STAT3 (signal transducer and activator of transcription 3): ExTRI2 (6 up, 0 down); PMID 21325207, 35504805, 29344203
- TACSTD2 (tumor associated calcium signal transducer 2): ExTRI2 (4 up, 0 down); PMID 31196625
- TCF7L2 (transcription factor 7 like 2): ExTRI2; PMID 22318732
- TERT (telomerase reverse transcriptase): ExTRI2; PMID 33106534
- TFF2 (trefoil factor 2): ExTRI2; PMID 32122390
- TGFB1 (transforming growth factor beta 1): ExTRI2 (3 up, 0 down); PMID 24302189, 21854773, 23672275, 25526895
- TNF (tumor necrosis factor): ExTRI2 (5 up, 3 down); PMID 22021035, 16846534, 24282280, 29285251, 20081068
- TRPV5 (transient receptor potential cation channel subfamily V member 5): ExTRI2 (6 up, 1 down); PMID 27036738, 28618678, 27751461, 36682497
- VEGFA (vascular endothelial growth factor A): ExTRI2 (10 up, 0 down); PMID 29104655, 21927028, 34663515, 21959954, 16846534, 23108411, 21892751, 26804176
- VEGFC (vascular endothelial growth factor C): ExTRI2; PMID 29104655
- VIM (vimentin): ExTRI2; PMID 24971507

Repressed targets (59):
- CASP8 (caspase 8): ExTRI2 (0 up, 2 down); PMID 18676836, 32662743
- BBC3 (BCL2 binding component 3): ExTRI2 (0 up, 2 down); PMID 28869438
- IL15 (interleukin 15): ExTRI2; PMID 22841164
- MET (MET proto-oncogene, receptor tyrosine kinase): ExTRI2; PMID 22962849
- SIRPA (signal regulatory protein alpha): ExTRI2; PMID 22073229
- JUN (Jun proto-oncogene, AP-1 transcription factor subunit): ExTRI2, NTNU Curated (0 up, 2 down); PMID 20697347, 28555079
- IL2 (interleukin 2): ExTRI2 (0 up, 2 down); PMID 10602890, 10831317
- RIPK3 (receptor interacting serine/threonine kinase 3): ExTRI2; PMID 30666647
- CASP3 (caspase 3): ExTRI2 (1 up, 4 down); PMID 32945387, 32662743, 26112902, 25053108, 29344203, 34206951, 14998492
- MIR145 (microRNA 145): ExTRI2; PMID 23505541
- ERBB2 (erb-b2 receptor tyrosine kinase 2): ExTRI2 (3 up, 3 down); PMID 23912457, 37633239
- TNFSF10 (TNF superfamily member 10): ExTRI2; PMID 22841164
- ZEB1 (zinc finger E-box binding homeobox 1): ExTRI2; PMID 28302417
- PGR (progesterone receptor): ExTRI2 (0 up, 3 down); PMID 37633239
- RIPK1 (receptor interacting serine/threonine kinase 1): ExTRI2; PMID 30666647
- PARP1 (poly(ADP-ribose) polymerase 1): ExTRI2; PMID 29344203
- MMP2 (matrix metallopeptidase 2): ExTRI2 (1 up, 1 down); PMID 31524251, 16846534
- ADAM29 (ADAM metallopeptidase domain 29): ExTRI2; PMID 22073229
- GCNT1 (glucosaminyl (N-acetyl) transferase 1): ExTRI2 (1 up, 3 down); PMID 22534569, 37031283
- KEAP1 (kelch like ECH associated protein 1): ExTRI2; PMID 35910848
- CDH2 (cadherin 2): ExTRI2 (1 up, 1 down); PMID 30171204, 24971507
- BCL2L11 (BCL2 like 11): ExTRI2; PMID 20137854
- BRCA1 (BRCA1 DNA repair associated): ExTRI2 (0 up, 4 down); PMID 32245587
- ITGB1 (integrin subunit beta 1): ExTRI2; PMID 21917866
- TCN1 (transcobalamin 1): ExTRI2; PMID 22073229
- CD14 (CD14 molecule): ExTRI2; PMID 26935338
- MIR200C (microRNA 200c): ExTRI2 (0 up, 2 down); PMID 28745318, 28555079
- TLR5 (toll like receptor 5): ExTRI2; PMID 26645913
- CD86 (CD86 molecule): ExTRI2; PMID 15944279
- BAX (BCL2 associated X, apoptosis regulator): ExTRI2 (0 up, 3 down); PMID 15710329, 32945387, 26112902, 26398332
- FASLG (Fas ligand): ExTRI2; PMID 22841164
- CD1D (CD1d molecule): ExTRI2; PMID 15944279
- ABCB1 (ATP binding cassette subfamily B member 1): ExTRI2; PMID 32677159
- DNMT3B (DNA methyltransferase 3 beta): ExTRI2; PMID 27555773
- CASP9 (caspase 9): ExTRI2; PMID 32662743, 34206951
- CDKN1B (cyclin dependent kinase inhibitor 1B): ExTRI2; PMID 33106534
- KLK6 (kallikrein related peptidase 6): ExTRI2; PMID 22073229
- TLR4 (toll like receptor 4): ExTRI2 (0 up, 3 down); PMID 32247267, 33534395
- IL1B (interleukin 1 beta): ExTRI2 (1 up, 1 down); PMID 21854773, 26938663, 31213370
- CD40 (CD40 molecule): ExTRI2; PMID 15944279
- HGF (hepatocyte growth factor): ExTRI2 (0 up, 2 down); PMID 24302189, 23672275
- DNAJB6 (DnaJ heat shock protein family (Hsp40) member B6): ExTRI2 (0 up, 3 down); PMID 37584547
- CXCL8 (C-X-C motif chemokine ligand 8): ExTRI2 (1 up, 8 down); PMID 22250084, 22766852, 16547220, 21854773, 22566976
- RAF1 (Raf-1 proto-oncogene, serine/threonine kinase): ExTRI2; PMID 16846534
- DICER1 (dicer 1, ribonuclease III): ExTRI2; PMID 28555079
- TP53 (tumor protein p53): ExTRI2 (1 up, 4 down); PMID 17308127, 18981727, 28745318, 15710329
- CDH1 (cadherin 1): ExTRI2 (3 up, 10 down); PMID 21617869, 28869438, 24737121, 28804560, 20215525, 9581847, 24504219, 16789413 and 4 more
- ST3GAL1 (ST3 beta-galactoside alpha-2,3-sialyltransferase 1): ExTRI2 (0 up, 2 down); PMID 22534569
- RELA (RELA proto-oncogene, NF-kB subunit): ExTRI2 (1 up, 1 down); PMID 27989877, 25971429, 19706766
- MMP1 (matrix metallopeptidase 1): ExTRI2; PMID 25523612, 18625714
- IFNB1 (interferon beta 1): ExTRI2; PMID 24693944
- CCNB1 (cyclin B1): ExTRI2; PMID 16707592
- CD44 (CD44 molecule (IN blood group)): ExTRI2; PMID 30171204
- CCND3 (cyclin D3): ExTRI2; PMID 16707592
- MIR34A (microRNA 34a): ExTRI2; PMID 28555079
- TSPAN8 (tetraspanin 8): ExTRI2; PMID 22073229
- CD28 (CD28 molecule): ExTRI2; PMID 10845273
- EREG (epiregulin): ExTRI2 (0 up, 6 down); PMID 28472347, 37633239
- CCL17 (C-C motif chemokine ligand 17): ExTRI2; PMID 22841164

Targets with no sign in the literature, given a positive sign by the database's default rules (20):
- APC (APC regulator of Wnt signaling pathway): ExTRI2; PMID 28930697
- BCL2A1 (BCL2 related protein A1): ExTRI2; PMID 31411515
- C1GALT1 (core 1 synthase, glycoprotein-N-acetylgalactosamine 3-beta-galactosyltransferase 1): ExTRI2; PMID 37685842
- CHPT1 (choline phosphotransferase 1): ExTRI2; PMID 2438940
- CLEC9A (C-type lectin domain containing 9A): ExTRI2; PMID 24648154
- FUT4 (fucosyltransferase 4): ExTRI2; PMID 37685842
- GALNT10 (polypeptide N-acetylgalactosaminyltransferase 10): ExTRI2; PMID 28930697
- GALNT5 (polypeptide N-acetylgalactosaminyltransferase 5): ExTRI2; PMID 31283009
- GRB2 (growth factor receptor bound protein 2): ExTRI2; PMID 28930697
- HSP90AA1 (heat shock protein 90 alpha family class A member 1): ExTRI2; PMID 17114345
- ICAM1 (intercellular adhesion molecule 1): ExTRI2; PMID 15169768, 11173916
- LYN (LYN proto-oncogene, Src family tyrosine kinase): ExTRI2; PMID 28930697
- MUC13 (mucin 13, cell surface associated): ExTRI2; PMID 37174625
- MUC17 (mucin 17, cell surface associated): ExTRI2; PMID 17349047
- NLRP3 (NLR family pyrin domain containing 3): ExTRI2; PMID 26938663
- SIGLEC1 (sialic acid binding Ig like lectin 1): ExTRI2; PMID 28930697
- SIGLEC9 (sialic acid binding Ig like lectin 9): ExTRI2; PMID 24045940
- SOS1 (SOS Ras/Rac guanine nucleotide exchange factor 1): ExTRI2; PMID 28930697
- TGM2 (transglutaminase 2): ExTRI2; PMID 12101191
- ZAP70 (zeta chain of T cell receptor associated protein kinase 70): ExTRI2; PMID 28930697

Regulator: MUC1 (mucin 1, cell surface associated)
